MNXR202864: reaction in the MetaNetX namespace

Reaction: L-lysyl-5'-AMP (MNXM1129581) + diphosphate (MNXM11) = L-lysine (MNXM1364268) + H(+) (MNXM1) + ATP (MNXM3)
Mass and charge balanced.

The same reaction in each source database:
- MetaCyc RXN-22679: L-lysine + ATP + H+ => (L-lysyl)adenylate + diphosphate
- Rhea 78615: L-lysine + ATP + H(+) = L-lysyl-5'-AMP + diphosphate
